Atp4a (MGI:MGI:88113)
GO-CAM causal activity model. Organism: Mus musculus.

Annotated activities:
- Atp4a has P-type potassium:proton transporter activity [PMID 7762614]
- Atp4a acts causally upstream of or within response to xenobiotic stimulus [PMID 1324928]
- Atp4a acts causally upstream of or within pH reduction [PMID 7762614]
- Atp4a acts causally upstream of or within regulation of proton transport [PMID 7762614]
- Atp4a has protein binding [PMID 7762614]
Other statements:
- Atp4a (located in plasma membrane) [PMID 7762614]